kaempferide triglycoside biosynthesis (MetaCyc pathway)

5 reactions in ModelSEED biochemistry, ordered through shared intermediates.

1. S-Adenosyl-L-methionine + Luteolin <=> S-Adenosyl-homocysteine + H+ + Kaempferide
  S-adenosyl-L-methionine:kaempferol 4'-O-methyltransferase, rxn04622; EC 2.1.1.155
2. UDP-glucose + Kaempferide <=> UDP + H+ + kaempferide 3-O-glucoside
  kaempferide 3-O-glucosyltransferase, rxn40827; dG'0 -18.1 +/- 0.5 kcal/mol (eQuilibrator)
3. UDP-L-rhamnose + kaempferide 3-O-glucoside <=> UDP + H+ + kaempferide 3-O-beta-D-glucopyranosyl -(1->2)-O-alpha-L-rhamnoside
  kaempferide 3-glucoside L-rhamnosyltransferase, rxn46697; dG'0 -3.6 +/- 0.5 kcal/mol (eQuilibrator)
4. UDP-glucose + kaempferide 3-O-beta-D-glucopyranosyl -(1->2)-O-alpha-L-rhamnoside <=> UDP + H+ + kaempferide 3-O-beta-D-glucopyranosyl-(1->2)-O-[alpha-L-rhamnopyranosyl-(1->6)]-beta-D-glucopyranoside
  kaempferide 3-glucopyranosyl L-rhamnoside glucosyltransferase, rxn45380; dG'0 -1.4 +/- 0.6 kcal/mol (eQuilibrator)
5. S-Adenosyl-L-methionine + Kaempferol <=> S-Adenosyl-homocysteine + H+ + Kaempferide
  S-adenosyl-L-methionine:kaempferol 4'-O-methyltransferase, rxn39774; EC 2.1.1.155

Classes: Flavonol Biosynthesis; Flavonoid Biosynthesis; Phenylpropanoid Derivative Biosynthesis; Secondary Metabolite Biosynthesis